Candidate Homo sapiens genes, from OCR of the figure and alias matching: AGO1, ICE1

Caption: Overview of stomatal development. The stomatal lineage initiates from meristemoid mother cells (MMCs). MMC undergoes asymmetric entry divisions and produces a meristemoid (M) as well as a larger sister cell (termed a stomatal lineage ground cell, SLGC). Meristemoids can undergo asymmetric amplifying divisions before differentiating into a guard mother cell (GMC). SLGCs can differentiate into a pavement cells or reacquire a MMC fate and initiate asymmetric spacing divisions that produce “satellite meristemoids.” Stomatal complexes form after at least one unequal division of a stem cell, and then by a single equal division of a GMC. SPCH, MUTE, FAMA, and FLP/MYB88 are transcription factors that regulate key fate transitions during stomatal development. SCRM and SCRM2 heterodimerize with SPCH, MUTE, and FAMA to promote stomatal–lineage transitions. AGO1 is involved in an AGL16-mediated microRNA post-transcriptional regulatory pathway that blocks asymmetric spacing divisions in SLGCs. ABA might be involved in stomatal initiation and differentiation by repressing SPCH and MUTE. RBR activity is predominantly regulated by CDKA;1. RBR participates in the regulation of asymmetric as well as symmetric divisions.
Paper: Signaling to stomatal initiation and cell division. Jie Le, et al. Front Plant Sci. 2014;5:297. PMC4066587, F1
Pathway figure: Overview of stomatal development
